T0901317
Tachysurus fulvidraco, Comparative Toxicogenomics Database, MeSH C423915

T0901317 results in decreased expression of mRNA:
- ACACA, FASN, PPARG (PMID 30100477)

T0901317 results in decreased activity of protein:
- FASN, G6PD (PMID 30100477)

Interactions in context:
- [[Copper results in increased abundance of Copper Sulfate] which co-treated with T0901317] results in decreased expression of ACACA mRNA (PMID 30100477)
- [[Copper Sulfate results in increased abundance of Copper] which co-treated with T0901317] results in increased expression of APOAI mRNA (PMID 30100477)
- T0901317 promotes the reaction [[Copper Sulfate results in increased abundance of Copper] which results in increased expression of APOBA mRNA] (PMID 30100477)
- [[dorsomorphin results in increased abundance of Copper] which co-treated with T0901317] results in increased expression of CD36 mRNA (PMID 30100477)
- T0901317 promotes the reaction [[Copper Sulfate results in increased abundance of Copper] which results in decreased expression of CD36 mRNA] (PMID 30100477)
- T0901317 promotes the reaction [[Copper Sulfate results in increased abundance of Copper] which results in decreased expression of FABP2 mRNA] (PMID 30100477)
- T0901317 promotes the reaction [[Copper Sulfate results in increased abundance of Copper] which results in decreased expression of FASN mRNA] (PMID 30100477)
- [[Copper Sulfate results in increased abundance of Copper] which co-treated with T0901317] results in decreased expression of G6PD mRNA (PMID 30100477)
- T0901317 promotes the reaction [[Copper Sulfate results in increased abundance of Copper] which results in increased expression of LPL mRNA] (PMID 30100477)
- T0901317 promotes the reaction [[Copper Sulfate results in increased abundance of Copper] which results in increased expression of MTTP mRNA] (PMID 30100477)
- T0901317 promotes the reaction [[Copper Sulfate results in increased abundance of Copper] which results in decreased expression of PPARG mRNA] (PMID 30100477)
- [[Copper Sulfate results in increased abundance of Copper] which co-treated with T0901317] results in decreased expression of SLC27A4 mRNA (PMID 30100477)

Effects on cell and tissue processes:
- T0901317 promotes the reaction [[Copper Sulfate results in increased abundance of Copper] which results in decreased isocitrate dehydrogenase [NAD(P)+] activity], in Enterocytes, Cells, Cultured (PMID 30100477)
- T0901317 results in decreased isocitrate dehydrogenase [NAD(P)+] activity, in Enterocytes, Cells, Cultured (PMID 30100477)
- T0901317 promotes the reaction [[Copper Sulfate results in increased abundance of Copper] which results in decreased malic enzyme activity], in Enterocytes, Cells, Cultured (PMID 30100477)
